MNXR197416: UDP-N-Acetyl-D-galactosamine:N-acetylneuraminyl-2,3-alpha-D-galactosyl1,4-beta-D-glucosylceramide beta-1,4-N-acetyl-galactosaminyltransferase

Reaction: UDP-N-acetyl-alpha-D-galactosamine + GM3 = UDP + N-acetyl-beta-D-galactosaminyl-(1->4)-alpha-N-acetylneuraminosyl-(2->3)-beta-D-galactosyl-(1->4)-beta-D-glucosylceramide
Not balanced or not checked.
Compounds:
- UDP-N-acetyl-alpha-D-galactosamine (MNXM1100890; chebi:67138), C17H25N3O17P2, charge -2, SMILES CC(=O)N[C@H]1[C@@H](OP(=O)([O-])OP(=O)([O-])OC[C@H]2O[C@@H](N3C=CC(=O)NC3=O)[C@H](O)[C@@H]2O)O[C@H](CO)[C@H](O)[C@@H]1O
- GM3 (MNXM1371881; seedM:cpd12599), C42H72N2O21*, charge -1, SMILES [*]C(=O)N[C@@H](CO[C@@H]1O[C@H](CO)[C@@H](O[C@@H]2O[C@H](CO)[C@H](O)[C@H](O[C@]3(C(=O)[O-])C[C@H](O)[C@@H](NC(C)=O)[C@H]([C@H](O)[C@H](O)CO)O3)[C@H]2O)[C@H](O)[C@H]1O)[C@H](O)/C=C/CCCCCCCCCCCCC
- UDP (MNXM1102128; chebi:58223), C9H11N2O12P2, charge -3, SMILES O=C1C=CN([C@@H]2O[C@H](COP(=O)([O-])OP(=O)([O-])[O-])[C@@H](O)[C@H]2O)C(=O)N1
- N-acetyl-beta-D-galactosaminyl-(1->4)-alpha-N-acetylneuraminosyl-(2->3)-beta-D-galactosyl-(1->4)-beta-D-glucosylceramide (MNXM727108; chebi:16121), C50H86N3O26*, charge 0, SMILES [*]C(=O)N[C@@H](CO[C@@H]1O[C@H](CO)[C@@H](O[C@@H]2O[C@H](CO)[C@H](O)[C@H](O[C@]3(C(=O)O)C[C@H](O[C@@H]4O[C@H](CO)[C@H](O)[C@H](O)[C@H]4NC(C)=O)[C@@H](NC(C)=O)[C@H]([C@H](O)[C@H](O)CO)O3)[C@H]2O)[C@H](O)[C@H]1O)[C@H](O)/C=C/CCCCCCCCCCCCC
EC numbers: 2.4.1.165 (N-acetylneuraminylgalactosylglucosyl-glucoside beta-1,4-N-acetylgalactosaminyltransferase)

The same reaction in each source database:
- ModelSEED rxn15481 (UDP-N-Acetyl-D-galactosamine:N-acetylneuraminyl-2,3-alpha-D-galactosyl1,4-beta-D-glucosylceramide beta-1,4-N-acetyl-galactosaminyltransferase; N-acetylneuraminylgalactosylglucosylceramide beta-1,4-N-acetylgalactosaminyltransferase; R04615; UDP-N-acetyl-D-galactosamine:N-acetylneuraminyl-(2->3)-alpha-D-galactosyl-(1->4)-beta-D-glucosyl(1<->1)ceramide 4-beta-N-acetylgalactosaminyltransferase; UDP-N-acetyl-D-galactosamine:N-acetylneuraminyl-(2->3)-alpha-D-galactosyl-(1->4)-beta-D-glucosyl-(1<->1)-ceramide 4-beta-N-acetylgalactosaminyltransferase; UDP-N-acetyl-D-galactosamine:N-acetylneuraminyl-2,3-alpha-D-galactosyl-1,4-beta-D-glucosylceramide beta-1,4-N-acetylgalactosaminyltransferase; uridine diphosphoacetylgalactosamine-acetylneuraminyl(alpha2->3)galactosyl(beta1->4)glucosyl beta1->4-acetylgalactosaminyltransferase): UDP-N-acetyl-D-galactosamine + GM3 = UDP + N-Acetyl-D-galactosaminyl-1,4-beta-N-acetylneuraminyl-2,3-alpha-D-galactosyl-1,4-beta-D-glucosylceramide
- ModelSEED rxn46206: GM3 + UDP-GalNAc = UDP + N-Acetyl-D-galactosaminyl-1,4-beta-N-acetylneuraminyl-2,3-alpha-D-galactosyl-1,4-beta-D-glucosylceramide
